MNXR172523: 3-(aryl)acryloyl-CoA:(R)-3-(aryl)lactate CoA-transferase

Reaction: Phenylpropionyl-CoA (MNXM1099755) + (E)-cinnamate (MNXM1371727) = cinnamoyl-CoA (MNXM1372621) + 3-phenylpropanoate (MNXM1403)
Not balanced or not checked.
Compounds:
- Phenylpropionyl-CoA (MNXM1099755; sabiorkM:30248)
- (E)-cinnamate (MNXM1371727; chebi:15669), C9H7O2, charge -1, SMILES O=C([O-])/C=C/C1=CC=CC=C1
- cinnamoyl-CoA (MNXM1372621; chebi:15463), C30H42N7O17P3S, charge 0, SMILES CC(C)(COP(=O)(O)OP(=O)(O)OC[C@H]1O[C@@H](N2C=NC3=C2N=CN=C3N)[C@H](O)[C@@H]1OP(=O)(O)O)[C@@H](O)C(=O)NCCC(=O)NCCSC(=O)C=CC1=CC=CC=C1
- 3-phenylpropanoate (MNXM1403; chebi:51057), C9H9O2, charge -1, SMILES O=C([O-])CCC1=CC=CC=C1
EC numbers: 2.8.3.17 (3-(aryl)acryloyl-CoA:(R)-3-(aryl)lactate CoA-transferase)

The same reaction in each source database:
- SABIO-RK 14689: Cinnamoyl-CoA + Phenylpropanoate = trans-Cinnamate + Phenylpropionyl-CoA
